Equation: [thioredoxin]-dithiol + NADP(+) = [thioredoxin]-disulfide + NADPH + H(+)
Left side:
- [thioredoxin]-dithiol: GENERIC:10698; reactive part L-cysteine residue (CHEBI:29950, position n); reactive part L-cysteine residue (CHEBI:29950, position n+3)
- NADP(+) [NADP(3−)]: CHEBI:58349; formula C21H25N7O17P3, charge -3; SMILES NC(=O)c1ccc[n+]([C@@H]2O[C@H](COP(=O)([O-])OP(=O)([O-])OC[C@H]3O[C@@H](n4cnc5c(N)ncnc54)[C@H](OP(=O)([O-])[O-])[C@@H]3O)[C@@H](O)[C@H]2O)c1
Right side:
- [thioredoxin]-disulfide: GENERIC:10700; reactive part L-cystine residue (CHEBI:50058, position n/n+3)
- NADPH [NADPH(4−)]: CHEBI:57783; formula C21H26N7O17P3, charge -4; SMILES NC(=O)C1=CN([C@@H]2O[C@H](COP(=O)([O-])OP(=O)([O-])OC[C@H]3O[C@@H](n4cnc5c(N)ncnc54)[C@H](OP(=O)([O-])[O-])[C@@H]3O)[C@@H](O)[C@H]2O)C=CC1
- H(+) [hydron]: CHEBI:15378; formula H, charge 1; SMILES [H+]
Reaction SMILES (left to right): *N[C@@H](CS)C(*)=O.*N[C@@H](CS)C(*)=O.NC(=O)C1=CC=C[N+]([C@@H]2O[C@H](COP(=O)([O-])OP(=O)([O-])OC[C@H]3O[C@@H](N4C=NC5=C4N=CN=C5N)[C@H](OP(=O)([O-])[O-])[C@@H]3O)[C@@H](O)[C@H]2O)=C1>>*N[C@@H](CSSC[C@H](N*)C(*)=O)C(*)=O.NC(=O)C1=CN([C@@H]2O[C@H](COP(=O)([O-])OP(=O)([O-])OC[C@H]3O[C@@H](N4C=NC5=C4N=CN=C5N)[C@H](OP(=O)([O-])[O-])[C@@H]3O)[C@@H](O)[C@H]2O)C=CC1.[H+]
Status: approved, chemically balanced.

Enzymes curated in Swiss-Prot (96 proteins, 75 organisms):
- Arabidopsis thaliana (Mouse-ear cress): NTRC (O22229; experimental; PMID:16884685); NTR2 (Q39242); NTR1 (Q39243; physiological direction right-to-left; curator inference; PMID:11717467, PMID:8308900)
- Bos taurus (Bovine): SELENOT (A6QP01; by similarity); TXNRD1 (O62768; physiological direction right-to-left; by similarity); TXNRD2 (Q9N2I8; physiological direction left-to-right; experimental; PMID:10447675)
- Caenorhabditis elegans: trxr-1 (Q17745; experimental; PMID:21199936); selt-1.2 (Q19892; curator inference); selt-1.1 (Q9U3N5; curator inference)
- Drosophila melanogaster (Fruit fly): Trxr1 (P91938; experimental; PMID:11158675); PhLP3 (Q9VGV8; experimental; PMID:39480878); SelT (Q9VMV6; curator inference); Trxr2 (Q9VNT5; by similarity)
- Homo sapiens (Human): SELENOT (P62341; by similarity); TXNRD1 (Q16881; physiological direction right-to-left; experimental; PMID:8577704); TXNRD3 (Q86VQ6; by similarity); TXNRD2 (Q9NNW7; physiological direction right-to-left; by similarity)
- Mus musculus (Mouse): Selenot (P62342; by similarity); Txnrd3 (Q99MD6; experimental; PMID:11259642); Txnrd2 (Q9JLT4; physiological direction right-to-left; by similarity); Txnrd1 (Q9JMH6; physiological direction right-to-left; by similarity)
- Mycobacterium tuberculosis (strain ATCC 25618 / H37Rv): trxB (P9WHH1; experimental; PMID:16301794)
- Oryza sativa subsp. japonica (Rice): Os06g0327300 (Q69PS6); NTRB (Q6ZFU6); Os07g0657900 (Q70G58; physiological direction right-to-left; experimental; PMID:15292215)
- Plasmodium falciparum (isolate 3D7): TRXR (P61076; physiological direction right-to-left; experimental; PMID:11013257, PMID:16910770, PMID:22889878, PMID:23845423, PMID:9368022)
- Plasmodium falciparum (isolate FCH-5): TRXR (Q25861; physiological direction right-to-left; experimental; PMID:8892299)
- Rattus norvegicus (Rat): Txnrd1 (O89049; physiological direction right-to-left; experimental; PMID:10849437); Selenot (Q1H5H1; experimental; PMID:26866473); Txnrd2 (Q9Z0J5; physiological direction right-to-left; experimental; PMID:9988709)
- Saccharomyces cerevisiae (strain ATCC 204508 / S288c) (Baker's yeast): TRR1 (P29509; physiological direction left-to-right; experimental; PMID:7961686); TRR2 (P38816; experimental; PMID:10037727)
- Streptomyces clavuligerus: trxB (Q05741; experimental; PMID:8349555)
- Aliivibrio fischeri (Vibrio fischeri): trxB (P80892)
- Aquifex aeolicus (strain VF5): trxB (O66790)
- Bacillus subtilis (strain 168): trxB (P80880)
- Borreliella burgdorferi (strain ATCC 35210 / DSM 4680 / CIP 102532 / B31) (Borrelia burgdorferi): trxB (P94284)
- Buchnera aphidicola subsp. Acyrthosiphon pisum (strain APS) (Acyrthosiphon pisum symbiotic bacterium): trxB (P57399)
- Buchnera aphidicola subsp. Baizongia pistaciae (strain Bp): trxB (Q89AJ2)
- Buchnera aphidicola subsp. Schizaphis graminum (strain Sg): trxB (P81433)
- Candida glabrata (strain ATCC 2001 / BCRC 20586 / JCM 3761 / NBRC 0622 / NRRL Y-65 / CBS 138) (Yeast) (Nakaseomyces glabratus): TRR1 (Q6FR39)
- Chlamydia muridarum (strain MoPn / Nigg): trxB (Q9PKT7)
- Chlamydia pneumoniae (Chlamydophila pneumoniae): trxB (Q9Z8M4)
- Chlamydia trachomatis serovar D (strain ATCC VR-885 / DSM 19411 / UW-3/Cx): trxB (O84101)
- Coxiella burnetii (strain RSA 493 / Nine Mile phase I): trxB (P39916)
- Danio rerio (Zebrafish) (Brachydanio rerio): selenot1b (Q6PHY8; by similarity); selenot1a (Q802F2; by similarity)
- Debaryomyces hansenii (strain ATCC 36239 / CBS 767 / BCRC 21394 / JCM 1990 / NBRC 0083 / IGC 2968) (Yeast) (Torulaspora hansenii): TRR1 (Q6BIS1)
- Dictyostelium discoideum (Social amoeba): trrA (Q54UU8)
- Emiliania huxleyi (Coccolithophore) (Pontosphaera huxleyi): SEP1 (B9A1H3; curator inference)
- Eremothecium gossypii (strain ATCC 10895 / CBS 109.51 / FGSC 9923 / NRRL Y-1056) (Yeast) (Ashbya gossypii): TRR1 (Q75CM8)
- Escherichia coli (strain K12): trxB (P0A9P4)
- Escherichia coli O157:H7: trxB (P0A9P5)
- Gallus gallus (Chicken): SELENOT (Q5ZJN8; by similarity)
- Haemophilus influenzae (strain ATCC 51907 / DSM 11121 / KW20 / Rd): trxB (P43788)
- Helicobacter pylori (strain ATCC 700392 / 26695) (Campylobacter pylori): trxB (P56431)
- Helicobacter pylori (strain J99 / ATCC 700824) (Campylobacter pylori J99): trxB (Q9ZL18)
- Kluyveromyces lactis (strain ATCC 8585 / CBS 2359 / DSM 70799 / NBRC 1267 / NRRL Y-1140 / WM37) (Yeast) (Candida sphaerica): TRR1 (Q6HA24)
- Listeria innocua serovar 6a (strain ATCC BAA-680 / CLIP 11262): trxB (Q928B5)
- Listeria monocytogenes serovar 1/2a (strain ATCC BAA-679 / EGD-e): trxB (O32823)
- Mycobacterium leprae (strain TN): trxB/A (P46843; by similarity)
- Mycobacterium tuberculosis (strain CDC 1551 / Oshkosh): trxB (P9WHH0; by similarity)
- Mycolicibacterium smegmatis (Mycobacterium smegmatis): trxB (O30973; by similarity)
- Mycoplasmoides genitalium (strain ATCC 33530 / DSM 19775 / NCTC 10195 / G37) (Mycoplasma genitalium): trxB (P47348)
- Mycoplasmoides pneumoniae (strain ATCC 29342 / M129 / Subtype 1) (Mycoplasma pneumoniae): trxB (P75531)
- Mycoplasmopsis pulmonis (strain UAB CTIP) (Mycoplasma pulmonis): trxB (Q98PK9)
- Neurospora crassa (strain ATCC 24698 / 74-OR23-1A / CBS 708.71 / DSM 1257 / FGSC 987): cys-9 (P51978)
- Penicillium chrysogenum (Penicillium notatum): TRR1 (P43496)
- Peptoclostridium acidaminophilum (Eubacterium acidaminophilum): trxB (P50971)
- Peptoclostridium litorale (Clostridium litorale): trxB (P52213)
- Pneumocystis carinii: TRR1 (Q7Z7S3)
- Pneumocystis jirovecii (Human pneumocystis pneumonia agent): TRR1 (Q8J0U0)
- Pongo abelii (Sumatran orangutan) (Pongo pygmaeus abelii): TXNRD1 (Q5NVA2; physiological direction right-to-left; by similarity)
- Rickettsia bellii (strain RML369-C): trxB (Q1RJD8)
- Rickettsia conorii (strain ATCC VR-613 / Malish 7): trxB (Q92I02)
- Rickettsia felis (strain ATCC VR-1525 / URRWXCal2) (Rickettsia azadi): trxB (Q4ULP1)
- Rickettsia prowazekii (strain Madrid E): trxB (Q9ZD97)
- Rickettsia typhi (strain ATCC VR-144 / Wilmington): trxB (Q68WT3)
- Schizosaccharomyces pombe (strain 972 / ATCC 24843) (Fission yeast): trr1 (Q92375)
- Spironucleus barkhanus (Flagellated protozoan): TRXB (Q8T6Z1)
- Staphylococcus aureus (strain COL): trxB (Q5HHQ4)
- Staphylococcus aureus (strain MRSA252): trxB (Q6GIM7)
- Staphylococcus aureus (strain MSSA476): trxB (Q6GB66)
- Staphylococcus aureus (strain MW2): trxB (P66011)
- Staphylococcus aureus (strain Mu50 / ATCC 700699): trxB (P66010)
- Staphylococcus aureus (strain N315): trxB (P99101)
- Staphylococcus epidermidis (strain ATCC 12228 / FDA PCI 1200): trxB (Q8CPY8)
- Staphylococcus epidermidis (strain ATCC 35984 / DSM 28319 / BCRC 17069 / CCUG 31568 / BM 3577 / RP62A): trxB (Q5HQW4)
- Streptomyces coelicolor (strain ATCC BAA-471 / A3(2) / M145): trxB (P52215; by similarity)
- Sus scrofa (Pig): TXNRD1 (Q9MYY8; physiological direction right-to-left; by similarity)
- Treponema pallidum (strain DSM 117211 / Nichols): trxB (O83790)
- Trichophyton mentagrophytes (strain ATCC MYA-4681 / CBS 112371) (Arthroderma benhamiae): ARB_06224 (D4APQ6; by similarity)
- Ureaplasma parvum serovar 3 (strain ATCC 700970): trxB (Q9PR71)
- Vibrio cholerae serotype O1 (strain ATCC 39315 / El Tor Inaba N16961): trxB (Q9KSS4)
- Xenopus tropicalis (Western clawed frog) (Silurana tropicalis): selenot (Q6PBD1; by similarity)
- Yarrowia lipolytica (strain CLIB 122 / E 150) (Yeast) (Candida lipolytica): TRR1 (Q6C7L4)

Literature: PMID:11012661

Enzyme classification: EC 1.8.1.9, thioredoxin-disulfide reductase (NADPH)
Gene Ontology function: GO:0004791 thioredoxin-disulfide reductase (NADPH) activity
Cross-references: EcoCyc THIOREDOXIN-REDUCT-NADPH-RXN; KEGG R02016; MetaCyc THIOREDOXIN-REDUCT-NADPH-RXN
Rhea entry RHEA:20345.
